lochnericine + reduced [NADPH--hemoprotein reductase] + O2 = horhammericine + oxidized [NADPH--hemoprotein reductase] + H2O + H(+)
Rhea reaction RHEA:61048

Participants:
- lochnericine [lochnericine(1+)]: CHEBI:144374; formula C21H25N2O3, charge 1; SMILES CC[C@@]12CC(C(=O)OC)=C3Nc4ccccc4[C@@]34CC[NH+](C[C@@H]3O[C@@H]31)[C@@H]24
- reduced [NADPH--hemoprotein reductase]: GENERIC:11964; reactive part FMNH2 (CHEBI:57618)
- O2 [dioxygen]: CHEBI:15379; formula O2, charge 0; SMILES O=O
- horhammericine [hörhammericine(1+)]: CHEBI:144375; formula C21H25N2O4, charge 1; SMILES COC(=O)C1=C2Nc3ccccc3[C@@]23CC[NH+]2C[C@@H]4O[C@@H]4[C@@]([C@@H](C)O)(C1)[C@H]23
- oxidized [NADPH--hemoprotein reductase]: GENERIC:11965; reactive part FMN (CHEBI:58210)
- H2O [water]: CHEBI:15377; formula H2O, charge 0; SMILES O
- H(+) [hydron]: CHEBI:15378; formula H, charge 1; SMILES [H+]
Reaction SMILES (left to right): [H][C@@]12[NH+]3CC[C@@]14C1=C(C=CC=C1)N/C4=C(\C(=O)OC)C[C@]2(CC)[C@H]1O[C@H]1C3.CC1=C(C)C=C2C(=C1)NC1=C(NC(=O)NC1=O)N2C[C@H](O)[C@H](O)[C@H](O)COP(=O)([O-])[O-].O=O>>[H][C@@]12[NH+]3CC[C@@]14C1=C(C=CC=C1)N/C4=C(\C(=O)OC)C[C@]2([C@@H](C)O)[C@H]1O[C@H]1C3.CC1=C(C)C=C2C(=C1)/N=C1/C(=O)[N-]C(=O)N=C1N2C[C@H](O)[C@H](O)[C@H](O)COP(=O)([O-])[O-].[H]O[H].[H+]
Status: approved, chemically balanced.
Cross-references: KEGG R05867

Enzymes curated in Swiss-Prot (1 proteins, 1 organisms):
- Catharanthus roseus (Madagascar periwinkle) (Vinca rosea): T19H, Tabersonine/lochnericine 19-hydroxylase (F5BHA2; physiological direction left-to-right; experimental; PMID:21454651, PMID:31009114)

Literature: PMID:21454651, PMID:31009114
